Text mining of the figure suggests these Homo sapiens genes: TGFA, PTEN, MTOR, MIR21, MIR216A, MIR217

Caption: Schematic of the PTEN/mTOR signaling pathway.
Paper: Exercise modulates microRNAs that affect the PTEN/mTOR pathway in rats after spinal cord injury. Gang Liu, et al. Exp Neurol. ;233(1):447-456. PMC3268901, F1
Pathway figure: The PTEN/mTOR signaling pathway
